Ortholog: neutral alpha-glucosidase C
KEGG ortholog K12317
Symbol: GANC
EC: 3.2.1.20

## Reactions catalysed
- Maltose + H2O <=> 2 D-Glucose (R00028)
- Sucrose + H2O <=> D-Fructose + D-Glucose (R00801)
- Sucrose + H2O <=> beta-D-Fructose + alpha-D-Glucose (R00802)

## Pathways
- Galactose metabolism (map00052)
- Starch and sucrose metabolism (map00500)
- Metabolic pathways (map01100)
- Biosynthesis of secondary metabolites (map01110)

## Functional classification
- Enzymes > 3. Hydrolases > 3.2  Glycosylases > 3.2.1  Glycosidases, i.e. enzymes that hydrolyse O- and S-glycosyl compounds > 3.2.1.20  alpha-glucosidase

## Genes in model organisms
- Homo sapiens (human): GANC
- Mus musculus (house mouse): Ganc
- Rattus norvegicus (rat): Ganc
- Danio rerio (zebrafish): ganc

## Cross-references
- GO: 0004558
- CAZy: GH31

## References
- Hirschhorn R et al. Computer assisted cloning of human neutral alpha-glucosidase C (GANC): a new paralog in the glycosyl hydrolase gene family 31. Proc Natl Acad Sci U S A 99:13642-6 (2002) doi:10.1073/pnas.202383599
